Ion influx/efflux at host-pathogen interface

Organism: Homo sapiens
Source: Reactome R-HSA-6803544

Parent pathway: Antimicrobial peptides

Essential metal ions act as co-factors that enable enzymes to catalyse a wider range of chemical transformations than would be achievable using solely organic catalysts. The precise metal requirements of organisms vary between species, environmental niches, metabolic states and circadian rhythms.
Metals are required cofactors for numerous processes that are essential to both pathogen and host. They are coordinated in enzymes responsible for DNA replication and transcription, relief from oxidative stress, and cellular respiration. However, excess transition metals can be toxic due to their ability to cause spontaneous redox cycling and disrupt normal metabolic processes. Vertebrates have evolved intricate mechanisms to limit the availability of some crucial metals while concurrently flooding sites of infection with antimicrobial concentrations of other metals.
Both pathogens and hosts have complex regulatory systems for metal homeostasis. Understanding these provides strategies for fighting pathogens, either by excluding essential metals from the microbes, by delivery of excess metals to cause toxicity, or by complexing metals in microorganisms.
Evidence (PubMed): 26055725, 192123, 2468370, 22138493, 25211180

Steps (the source gives no order):

Reaction 1: ATP7A transports cytosolic Cu2+ to phagosomal lumen
Copper is an essential cofactor of key metabolic enzymes (Linder MC & Hazegh-Azam M 1996). Under normal conditions, the biosynthetic incorporation of copper into secreted and plasma membrane-bound proteins requires activity of the copper-transporting P1B-type ATPases (Cu-ATPases), ATP7A and ATP7B (Camakaris J et al. 1999; La Fontaine S & Mercer JF 2007; Lutsenko S et al. 2007). The Cu-ATPases also export excess copper from the cell and thus critically contribute to the homeostatic control of copper (Camakaris J et al. 1999; La Fontaine S & Mercer JF 2007). However, during bacterial infection phagocytic cells accumulate copper Cu(I) in cytoplasmic vesicles that partially fuse with the phagolysosome, attacking invading microbes with toxic levels of Cu (Festa RA & Thiele DJ 2012). The accumulation of Cu(I) in the phagosome may be dependent upon the trafficking of ATP7A to the membranes of these vesicles (Fu Y et al. 2014). Silencing of ATP7A expression in mouse RAW264.7 macrophages attenuated bacterial killing, suggesting a role for ATP7A-dependent copper transport in the bactericidal activity of macrophages (White C et al. 2009). Copper toxicity targets iron-sulfur containing proteins via iron displacement from solvent-exposed iron-sulfur clusters (Macomber L & Imlay JA 2009; Chillappagari S et al. 2010; Djoko KY & McEwan AG 2013). Copper resistance has been shown to be required for virulence in two animal models of mycobacterial infection (Wolschendorf F et al. 2011; Shi X et al. 2014).
Mutations in the gene encoding ATP7A results in a severe copper-deficiency known as Menkes disease (Kaler SG 2011).
ATOX1:Cu1+ [cytosol] + H2O [cytosol] + ATP [cytosol] => Cu1+ [phagocytic vesicle lumen] + ADP [cytosol] + Pi [cytosol] + ATOX1 [cytosol]
Enzyme or catalyst: ATP7A:PDZD11 [phagocytic vesicle membrane], P-type monovalent copper transporter activity (EC 7.2.2.8)
Where:
  ATOX1:Cu1+ = complex of ATOX1, Cu1+
  Cu1+ = copper(1+)
  ATP7A:PDZD11 = complex of ATP7A, PDZD11
Evidence (PubMed): 25310275, 26055706, 10425169, 23028306, 20233928, 24549843, 23895035, 21221114, 19416816, 8615367, 19808669, 21205886, 17531189, 17562324, 22389498

Reaction 2: NRAMP1 transports divalent metal ions across phagosomal membranes of macrophages
Natural resistance-associated macrophage proteins (NRAMPs) regulate macrophage activation for antimicrobial activity against intracellular pathogens. They do this by mediating bivalent metal ion transport across macrophage membranes and the subsequent use of these ions in the Fenton/and or Haber–Weiss reactions of free radical formation.
The human gene SLC11A1 encodes NRAMP1 (Kishi F, 2004; Kishi F and Nobumoto M, 1995) which can utilize the protonmotive force to mediate divalent iron (Fe2+), zinc (Zn2+) and manganese (Mn2+) influx to or efflux from phagosomes in an antiport mechanism (Goswami et al., 2001).
Divalent metals transported by NRAMP1 [cytosol] + H+ [phagocytic vesicle lumen] => Divalent metals transported by NRAMP1 [phagocytic vesicle lumen] + H+ [cytosol]
Enzyme or catalyst: SLC11A1 [late endosome membrane], metal cation:proton antiporter activity
Where:
  Divalent metals transported by NRAMP1 = any of Zn2+, Fe2+, Mn2+
Evidence (PubMed): 8537108, 11237855, 7980580
Follows, from another pathway: SLC39A1-4 transports Zn2+ from extracellular region to cytosol (in Zinc influx into cells by the SLC39 gene family); hZIP5 mediates zinc uptake by cells (in Zinc influx into cells by the SLC39 gene family); ZIP6 and ZIP14 mediate zinc influx into cells (in Zinc influx into cells by the SLC39 gene family); ZIP7 mediates zinc efflux from the endoplasmic reticulum (in Zinc influx into cells by the SLC39 gene family); ZIP8 mediates zinc influx into cells (in Zinc influx into cells by the SLC39 gene family); hZIP10 mediates zinc influx into cells (in Zinc influx into cells by the SLC39 gene family); SLC11A2 cotransports Fe2+, H+ from extracellular region to cytosol (in Metal ion SLC transporters)

Participating genes (4): ATOX1, ATP7A, PDZD11, SLC11A1